Ribose Metabolism in Thermotoga maritima MSB8
Subsystem of iLJ478, a genome-scale metabolic model of Thermotoga maritima MSB8. It holds 2 reactions and 1 gene.

- ATP + Deoxyribose ⇌ 2-Deoxy-D-ribose 5-phosphate + ADP + H+ in the cytosol. Deoxyribokinase (EC 2.7.1.15), encoded by TM0960. KEGG R02750; MetaNetX MNXR97781.
- ATP + D-Ribose ⇌ ADP + H+ + Alpha-D-Ribose 5-phosphate in the cytosol. Ribokinase (EC 2.7.1.15), encoded by TM0960. MetaNetX MNXR103431.